# AR-NCOA2-PKN1 complex

Organism: Homo sapiens
Source: CORUM
Cell line: HEK293 cells
Purification: coimmunoprecipitation
Reference: PMID 12514133

Stimulation of the PRK signalling cascade results in a ligand-dependent superactivation of the androgen receptor (AR).

Subunits (3):
- AR (androgen receptor): Androgen receptor
- PKN1 (protein kinase N1): Serine/threonine-protein kinase N1
- NCOA2 (nuclear receptor coactivator 2): Nuclear receptor coactivator 2

Synonyms: AR-SRC2-PRK1 complex; AR-TIF2-PRK1 complex
Functions: nucleus; response to testosterone; positive regulation of DNA-templated transcription; cellular response to steroid hormone stimulus
Disease: Cancer specimens obtained from ten different radical prostatectomies revealed a robust increase in PRK1 immunoreactivity.
Drugs: Using luciferase reporter gene experiments, it was shown that (the non-FDA approved drug) Metribolone (R1881) increases the activity of the AR-NCOA2-PKN1 complex (PMID: 12514133).
